# ATP4A-ATP4B complex

Organism: Homo sapiens
Source: CORUM
Purification: affinity chromatography technology; mass spectrometry studies of complexes
Reference: PMID 17255364

The gastric H+ , K+ - ATPase is an integral membrane protein which derives energy from the hydrolysis of ATP to transport H+ ions from the parietal cells of the gastric mucosa into the stomach in exchange for K+ ions. It is responsible for the acidic environment of the stomach, which is essential for digestion. Acid secretion is regulated by the recruitment of the H+ , K+ - ATPase from intracellular stores into the plasma membrane on the ingestion of food (PMID: 17255364). The gastric H+, K+-ATPase(ATP4) is a dimeric heterodimer composed of two catalytic alpha-subunits and two regulatory beta subunits. The beta subunits were coded using ATP4B genes (PMID: 19640897).

Subunits (2):
- ATP4A (ATPase H+/K+ transporting subunit alpha): Potassium-transporting ATPase alpha chain 1; 2 copies
- ATP4B (ATPase H+/K+ transporting subunit beta): Potassium-transporting ATPase subunit beta; 2 copies

Functions: potassium:proton exchanging ATPase complex; P-type potassium:proton transporter activity; potassium ion transmembrane transport
Disease: Familial gastric neuroendocrine tumors (PMID:27491072).
Drugs: Dexlansoprazole, tenatoprazole, revaprazan and vonoprazan are all PPIs (proton pump inhibitors) used for treating esophageal reflux disease, with evidence suggesting faster +/K+ ATPase inhibition compared to other PPIs (PMID: 34386080).
